ASB7 is a negative regulator of H3K9me3 homeostasis by mediating ubiquitination and degradation of SUV39H1 (Human).
GO-CAM causal activity model. Organism: Homo sapiens.
Gene products: ASB7, CBX5, CUL5, RNF7, SUV39H1

Activities:
1. histone H3K9me2/3 reader activity, enabled by CBX5 [PMID 40440427]
   input: ASB7 [PMID 40440427]
   occurs in: heterochromatin [PMID 40440427]
   part of: protein localization to heterochromatin [PMID 40440427]
   directly positively regulates (+) step 3 (ASB7 ubiquitin-like ligase-substrate adaptor activity) [PMID 40440427]
2. ubiquitin ligase complex scaffold activity, enabled by CUL5 [PMID 23897481, PMID 27910872]
   occurs in: nucleus [PMID 38418882]
   part of: proteasome-mediated ubiquitin-dependent protein catabolic process [PMID 27910872]
   directly positively regulates (+) step 3 (ASB7 ubiquitin-like ligase-substrate adaptor activity) [PMID 38418882]
3. ubiquitin-like ligase-substrate adaptor activity, enabled by ASB7 [PMID 40440427]
   input: SUV39H1 [PMID 40440427]
   occurs in: heterochromatin [PMID 40440427]
   part of: proteasome-mediated ubiquitin-dependent protein catabolic process (part of regulation of heterochromatin organization) [PMID 40440427]
   provides input for step 4 (RNF7 ubiquitin protein ligase activity) [PMID 29059170]
4. ubiquitin protein ligase activity, enabled by RNF7 [PMID 34518685]
   input: SUV39H1 [PMID 40440427]
   part of: proteasome-mediated ubiquitin-dependent protein catabolic process [PMID 31253590, PMID 31387940]
   directly negatively regulates (-) step 5 (SUV39H1 histone H3K9 trimethyltransferase activity) [PMID 34518685]
5. histone H3K9 trimethyltransferase activity, enabled by SUV39H1 [PMID 10949293]
   occurs in: heterochromatin [PMID 10671371]
   part of: heterochromatin organization [PMID 11242053]